Curated chemical-gene interactions, Comparative Toxicogenomics Database
Organism: Rattus norvegicus

The compound results in decreased transport of protein:
- Alb (PMID 15897811)

The compound affects the localization of protein:
- Ms4a2 (PMID 19794068)

Interactions in context:
- the compound inhibits the reaction [Lipopolysaccharides results in increased expression of CAV1 protein modified form] (PMID 26357463)
- the compound inhibits the reaction [dinitrophenyl-bovine serum albumin affects the phosphorylation of LAT protein] (PMID 19794068)
- the compound inhibits the reaction [dinitrophenyl-bovine serum albumin results in increased phosphorylation of and affects the localization of MS4A2 protein] (PMID 19794068)

Effects on cell and tissue processes:
- the compound inhibits the reaction [7-ketocholesterol results in increased cell death], in Retinal Neurons (PMID 9472477)
- the compound inhibits the reaction [cholest-5-en-3 beta,7 alpha-diol results in increased cell death], in Retinal Neurons (PMID 9472477)
- the compound inhibits the reaction [maduramicin results in decreased cellular metabolic process], in Myocardium, Cell Line (PMID 37394175)
- the compound inhibits the reaction [[Botulinum Toxins, Type A results in increased cellular response to molecule of bacterial origin] which results in increased uptake of Botulinum Toxins, Type A], in Embryo, Mammalian, Cerebral Cortex, Neurons, Cells, Cultured (PMID 32088326)
- the compound inhibits the reaction [dinitrophenyl-bovine serum albumin results in increased mast cell degranulation], in Blood, Cell Line, Tumor (PMID 19794068)
- the compound inhibits the reaction [Hydrogen Peroxide results in increased positive regulation of Fas signaling pathway], in Erythrocytes (PMID 20946910)
- the compound results in decreased positive regulation of Fas signaling pathway, in Erythrocytes (PMID 20946910)
- the compound inhibits the reaction [maduramicin results in increased vacuole organization], in Myocardium, Cell Line, Cytoplasm (PMID 37394175)

Compound: methyl-beta-cyclodextrin (MeSH C108732)
